HLA-DRA: innate immunity interactions
Curated in InnateDB. Organism: Homo sapiens.

- CIITA interacts with HLA-DRA (physical association; HLA-DRA dna). unspecified method, PMID 12933903; chromatin immunoprecipitation assays, lymphocyte, Burkitt lymphoma cell line, PMID 18437201
- CREB1 interacts with HLA-DRA (physical association). unspecified method, PMID 9378978; chromatin immunoprecipitation assays, lymphocyte, Burkitt lymphoma cell line, PMID 10072067
- Complex of 4 interactors (physical association). surface plasmon resonance, PMID 21131964
- HLA-DRA interacts with RFX5 (physical association). unspecified method, PMID 12933903; chromatin immunoprecipitation assays, lymphocyte, Burkitt lymphoma cell line, PMID 10072067
- TLR2 interacts with HLA-DRA (physical association). coimmunoprecipitation, epithelial cell, embryonic kidney cell line, PMID 20098705